DNAJC9: innate immunity interactions
Curated in InnateDB. Organism: Homo sapiens.

SUZ12 interacts with DNAJC9 (physical association). anti bait coimmunoprecipitation, epithelial cell, prostate gland, PMID 24457600; affinity chromatography technology, PMID 24457600